Curated chemical-gene interactions, Comparative Toxicogenomics Database
Organism: Bos taurus

Interactions in context:
- ABCG2 protein binds to and results in increased transport of the compound (PMID 23652544)
- the compound inhibits the reaction [TNF protein results in increased expression of MMP3 mRNA] (PMID 10336562)

Compound: Sodium Salicylate (MeSH D012980)
